Pathway figure: Synthesis of gonadal hormones
Paper: Sex differences in neural mechanisms mediating reward and addiction. Jill B. Becker, et al. Neuropsychopharmacology. 2019 Jan;44(1):166-183. PMC6235836, F2
Text mining of the figure suggests these Homo sapiens genes: CYP19A1

Caption: Synthesis of gonadal hormones. The primary gonadal hormones: progesterone, testosterone and estradiol are part of the same synthetic pathway as described in this figure. In females all steps of the synthetic pathway occur in the ovary. Since steroid hormones are not sequestered in vesicles they are secreted upon synthesis. In males, testosterone is produced by the testes. The dashed line is intended to indicate that testosterone from the testes can be converted to estradiol or dihydrotestosterone in the brain and other organs (e.g., skin) that have the necessary enzymes: aromatase or 5alpha-reductase (enzymes are depicted above enclosed in an oval). The brain is also capable of synthesizing progesterone, testosterone and estradiol de novo
